Type: synthetic organic

Targets:
1. cyclin dependent kinase 4 [CDK4] (inhibitor, inhibition; pKi 9.2; human)
2. cyclin dependent kinase 6 [CDK6] (inhibitor, inhibition; pKi 7.9; human)

Ligand: atirmociclib